Equation: precorrin-6B + 2 S-adenosyl-L-methionine = precorrin-8X + 2 S-adenosyl-L-homocysteine + CO2 + 3 H(+)
Participants:
- precorrin-6B [precorrin-6Y(6−)]: CHEBI:58532; formula C44H50N4O16, charge -6; SMILES C[C@@]1(CC(=O)[O-])C2=NC(=C1CCC(=O)[O-])C[C@]1(C)[NH2+]/C(=C\C3=N[C@H]([C@H](CC(=O)[O-])[C@@]3(C)CCC(=O)[O-])[C@]3(C)[NH2+]/C(=C\2)[C@@H](CCC(=O)[O-])[C@]3(C)CC(=O)[O-])C(CCC(=O)[O-])=C1CC(=O)[O-]
- 2 x S-adenosyl-L-methionine [S-adenosyl-L-methionine zwitterion]: CHEBI:59789; formula C15H23N6O5S, charge 1; SMILES C[S+](CC[C@H]([NH3+])C(=O)[O-])C[C@H]1O[C@@H](n2cnc3c(N)ncnc32)[C@H](O)[C@@H]1O
- precorrin-8X [precorrin-8X(7−)]: CHEBI:58581; formula C45H53N4O14, charge -7; SMILES CC1=C(CCC(=O)[O-])C2=N[C@@]1(C)CC1=N/C(=C(/C)C3=N[C@@](C)([C@@H]4N=C(C2C)[C@](C)(CCC(=O)[O-])[C@H]4CC(=O)[O-])[C@@](C)(CC(=O)[O-])[C@@H]3CCC(=O)[O-])[C@@](C)(CC(=O)[O-])[C@@H]1CCC(=O)[O-]
- CO2 [carbon dioxide]: CHEBI:16526; formula CO2, charge 0; SMILES O=C=O
- 2 x S-adenosyl-L-homocysteine [S-adenosyl-L-homocysteine zwitterion]: CHEBI:57856; formula C14H20N6O5S, charge 0; SMILES Nc1ncnc2c1ncn2[C@@H]1O[C@H](CSCC[C@H]([NH3+])C(=O)[O-])[C@@H](O)[C@H]1O
- 3 x H(+) [hydron]: CHEBI:15378; formula H, charge 1; SMILES [H+]
Reaction SMILES (left to right): C[C@@]1(CC(=O)[O-])C2=NC(=C1CCC(=O)[O-])C[C@]1(C)[NH2+]/C(=C\C3=N[C@H]([C@H](CC(=O)[O-])[C@@]3(C)CCC(=O)[O-])[C@]3(C)[NH2+]/C(=C\2)[C@@H](CCC(=O)[O-])[C@]3(C)CC(=O)[O-])C(CCC(=O)[O-])=C1CC(=O)[O-].C[S+](CC[C@H]([NH3+])C(=O)[O-])C[C@H]1O[C@@H](N2C=NC3=C2N=CN=C3N)[C@H](O)[C@@H]1O.C[S+](CC[C@H]([NH3+])C(=O)[O-])C[C@H]1O[C@@H](N2C=NC3=C2N=CN=C3N)[C@H](O)[C@@H]1O>>CC1=C(CCC(=O)[O-])C2=N[C@@]1(C)CC1=N/C(=C(C)\C3=N\[C@@](C)([C@@H]4N=C(C2C)[C@](C)(CCC(=O)[O-])[C@H]4CC(=O)[O-])[C@@](C)(CC(=O)[O-])[C@@H]3CCC(=O)[O-])[C@@](C)(CC(=O)[O-])[C@@H]1CCC(=O)[O-].NC1=NC=NC2=C1N=CN2[C@@H]1O[C@H](CSCC[C@H]([NH3+])C(=O)[O-])[C@@H](O)[C@H]1O.NC1=NC=NC2=C1N=CN2[C@@H]1O[C@H](CSCC[C@H]([NH3+])C(=O)[O-])[C@@H](O)[C@H]1O.O=C=O.[H+].[H+].[H+]
Status: approved, chemically balanced.

Enzymes curated in Swiss-Prot (4 proteins, 4 organisms):
- Mycobacterium tuberculosis (strain ATCC 25618 / H37Rv): cobL (P9WGA9)
- Mycobacterium tuberculosis (strain CDC 1551 / Oshkosh): cobL (P9WGA8)
- Pseudomonas aeruginosa (strain ATCC 15692 / DSM 22644 / CIP 104116 / JCM 14847 / LMG 12228 / 1C / PRS 101 / PAO1): cobL (Q9HZU0)
- Sinorhizobium sp: cobL (P21921)

Literature: PMID:23042036, PMID:1732195, PMID:12429089

Enzyme classification: EC 2.1.1.132, precorrin-6B C(5,15)-methyltransferase (decarboxylating)
Gene Ontology function: GO:0046025 precorrin-6Y C5,15-methyltransferase (decarboxylating) activity
Cross-references: MetaCyc 2.1.1.132-RXN; KEGG R05149
Comment: Multi-step reaction: RHEA:35383 and RHEA:35387.
Rhea entry RHEA:17477.
